MNXR100178: Glucosylglycerol ABC transporter (periplasm)

Reaction: H(+) (MNXM1) [side 1] + 2-O-(beta-D-glucosyl)-sn-glycerol (MNXM3817) [side 1] + ADP (MNXM40333) [side 1] + phosphate (MNXM9) [side 1] = 2-O-(beta-D-glucosyl)-sn-glycerol (MNXM3817) [side 2] + ATP (MNXM3) [side 1] + H2O (WATER) [side 1]
Mass and charge balanced. Transport between compartments.
Compounds:
- H(+) (MNXM1; mnx:PROTON), H, charge 1, SMILES [H+]
- 2-O-(beta-D-glucosyl)-sn-glycerol (MNXM3817; chebi:17765), C9H18O8, charge 0, SMILES OCC(CO)O[C@@H]1O[C@H](CO)[C@@H](O)[C@H](O)[C@H]1O
- ADP (MNXM40333; chebi:456216), C10H12N5O10P2, charge -3, SMILES NC1=NC=NC2=C1N=CN2[C@@H]1O[C@H](COP(=O)([O-])OP(=O)([O-])[O-])[C@@H](O)[C@H]1O
- phosphate (MNXM9; chebi:43474), HO4P, charge -2, SMILES [H]OP(=O)([O-])[O-]
- ATP (MNXM3; chebi:30616), C10H12N5O13P3, charge -4, SMILES NC1=NC=NC2=C1N=CN2[C@@H]1O[C@H](COP(=O)([O-])OP(=O)([O-])OP(=O)([O-])[O-])[C@@H](O)[C@H]1O
- H2O (WATER; mnx:WATER), H2O, charge 0, SMILES [H]O[H]

The same reaction in each source database:
- BiGG GLCGLYCabcpp_syn (Glucosylglycerol ABC transporter (periplasm)): ADP C10H12N5O10P2 [cytosol] + H+ [cytosol] + Phosphate [cytosol] + 2-(beta-D-Glucosyl)-sn-glycerol [cytosol] = ATP C10H12N5O13P3 [cytosol] + H2O H2O [cytosol] + 2-(beta-D-Glucosyl)-sn-glycerol [periplasm]
- ModelSEED rxn05194 (2-(beta-D-Glucosyl)-sn-glycerol ABC transport): H2O [inside] + ATP [inside] + 2-(beta-D-Glucosyl)-sn-glycerol [outside] = ADP [inside] + Phosphate [inside] + H+ [inside] + 2-(beta-D-Glucosyl)-sn-glycerol [inside]
